Reaction: H2O + 2 Hexacyanoferrate(III) + Sulfite <-> 2 H+ + Sulfate + 2 Hexacyanoferrate(II) (SABIO-RK)

Homo sapiens: sulfite oxidase (EC 1.8.3.1), SUOX (P51687). Source: The G473D mutation impairs dimerization and catalysis in human sulfite oxidase (PMID 16475804).
  - Hexacyanoferrate(III) + H2O + Sulfite => H+ + Hexacyanoferrate(II) + Sulfate
  - H2O + Sulfite + Hexacyanoferrate(III) => Hexacyanoferrate(II) + H+ + Sulfate
  - H2O + Sulfite + Hexacyanoferrate(III) => H+ + Sulfate + Hexacyanoferrate(II)
  - Hexacyanoferrate(III) + Sulfite + H2O => Hexacyanoferrate(II) + Sulfate + H+
  values for mutant G473D, pH 7.0, 25.0 °C: Km(Sulfite) 0.0265 M
  values for mutant G473D, pH 8.5, 25.0 °C: Km(Sulfite) 0.0414 M
  values for mutant G473A, pH 7.0, 25.0 °C: Km(Sulfite) 6.05e-06 M
  values for mutant G473A, pH 8.5, 25.0 °C: Km(Sulfite) 0.000191 M
  values for mutant G473W, pH 8.5, 25.0 °C: Km(Sulfite) 0.024 M
  values for mutant G473W, pH 7.0, 25.0 °C: Km(Sulfite) 0.0212 M